Category: CLC;Channels;Chloride_channels
Organism: Homo sapiens
Source: Almen2009, classes

Members (7):
CLCN1, CLCN2, CLCN4, CLCN5, CLCN6, CLCNKA, CLCNKB